Biological effects of negative air ions on human health and integrated multiomics to identify biomarkers: a literature review
Biological effects of negative air ions on human health and integrated multiomics to identify biomarkers: a literature review. Sha Xiao, et al. Environ Sci Pollut Res Int. 2023 May 12 ;30(27):69824-69836. PMC10175061, F4

Note. Schematic overview of the metabolic pathway network. particulate matter (PM)-related metabolites, blue; negative air ion (NAI)-related ones, pink; respiratory function-related ones, brown; heart rate variability (HRV)-related ones, green; the common ones related to both PM and NAI, red, while the common ones related to both NAI and HRV, purple
